visceral fat deposits and the metabolic syndrome

Organism: Homo sapiens
Source: BioCarta (as imported by the Pathway Interaction Database) vobesitypathway

Steps (the source gives no order; links and order are inferred where one step's product is used by another):

Step 1. Complex assembly
Reaction: RXR (RXRA) + PPAR-gamma (PPARG) -> PPAR-gamma/RXR [nucleus]
Enzyme or catalyst: Thiazolidinedione drugs
Where:
  PPAR-gamma/RXR = complex of RXR (RXRA), PPAR-gamma (PPARG)
Leads to: step 2

Step 2. Gene expression
Product: 11beta-hydroxy steroid dehydrogenase (HSD11B1)
Negative regulators: PPAR-gamma/RXR [nucleus]
Leads to: step 4

Step 3. Transport
Reaction: reichstein's substance fa [extracellular region] -> reichstein's substance fa [cytoplasm]
Leads to: step 4

Step 4.
Reaction: reichstein's substance fa -> acticort (tn)
Location: cytoplasm
Enzyme or catalyst: 11beta-hydroxy steroid dehydrogenase (HSD11B1)
Leads to: step 13, step 5

Step 5. Complex assembly
Reaction: TBP (NR3C1) + acticort (tn) [cytoplasm] -> cortisol/glucocorticoid receptor [cytoplasm]
Where:
  cortisol/glucocorticoid receptor = complex of TBP (NR3C1), acticort (tn)
Leads to: step 6

Step 6. Complex assembly
Reaction: 2 cortisol/glucocorticoid receptor -> cortisol/glucocorticoid receptor/cortisol/glucocorticoid receptor
Location: cytoplasm
Where:
  cortisol/glucocorticoid receptor/cortisol/glucocorticoid receptor = complex of 2 TBP (NR3C1), 2 acticort (tn)
Leads to: step 7

Step 7. Transport
Reaction: cortisol/glucocorticoid receptor/cortisol/glucocorticoid receptor [cytoplasm] -> cortisol/glucocorticoid receptor/cortisol/glucocorticoid receptor [nucleus]
Leads to: step 8, step 10, step 11, step 12

Step 8. Gene expression
Product: diacylglycerol lipase (LPL)
Activators (+): cortisol/glucocorticoid receptor/cortisol/glucocorticoid receptor [nucleus]
Leads to: step 9

Step 9.
Reaction: Triglycerides -> fatty acid
Location: extracellular region
Enzyme or catalyst: diacylglycerol lipase (LPL)

Step 10. Gene expression
Product: adipoQ
Negative regulators: cortisol/glucocorticoid receptor/cortisol/glucocorticoid receptor [nucleus]

Step 11. Gene expression
Product: resistin (RETN)
Negative regulators: cortisol/glucocorticoid receptor/cortisol/glucocorticoid receptor [nucleus]

Step 12. Gene expression
Product: TNF-alpha
Activators (+): cortisol/glucocorticoid receptor/cortisol/glucocorticoid receptor [nucleus]

Step 13. Transport
Reaction: acticort (tn) [cytoplasm] -> acticort (tn) [extracellular region]

Members (8): ADIPOQ, HSD11B1, LPL, NR3C1, PPARG, RETN, RXRA, TNF